One subsystem of iCstr1116FB23 (BioModels MODEL2304270004), a genome-scale metabolic model of Corynebacterium striatum: 12 reactions and 11 genes.

1. Acetyl-CoA C-acetyltransferase, EC 2.3.1.9
   2 Acetyl-CoA <-> Acetoacetyl-CoA + CoA  (default)
   Genes: I6I73_08325 or I6I73_03375 or I6I73_04590

2. 1-deoxy-D-xylulose 5-phosphate synthase, EC 2.2.1.7
   Glyceraldehyde 3-phosphate + H+ + Pyruvate -> CO2 + 1-deoxy-D-xylulose 5-phosphate  (default)
   Genes: I6I73_00540

3. 1-deoxy-D-xylulose reductoisomerase, EC 1.1.1.267
   1-deoxy-D-xylulose 5-phosphate + H+ + NADPH -> 2-C-methyl-D-erythritol 4-phosphate + NADP+  (default)
   Genes: I6I73_12200

4. 2-C-methyl-D-erythritol 4-phosphate cytidylyltransferase, EC 2.7.7.60
   2-C-methyl-D-erythritol 4-phosphate + CTP + H+ -> 4-(cytidine 5'-diphospho)-2-C-methyl-D-erythritol + Diphosphate  (default)
   Genes: I6I73_09590

5. 4-(cytidine 5'-diphospho)-2-C-methyl-D-erythritol kinase, EC 2.7.1.148
   4-(cytidine 5'-diphospho)-2-C-methyl-D-erythritol + ATP -> 2-phospho-4-(cytidine 5'-diphospho)-2-C-methyl-D-erythritol + ADP + H+  (default)
   Genes: I6I73_03465

6. 2-C-methyl-D-erythritol 2,4-cyclodiphosphate synthase, EC 4.6.1.12
   2-phospho-4-(cytidine 5'-diphospho)-2-C-methyl-D-erythritol -> 2-C-methyl-D-erythritol 2,4-cyclodiphosphate + CMP  (default)
   Genes: I6I73_09595

7. Isopentenyl-diphosphate D-isomerase, EC 5.3.3.2
   Isopentenyl diphosphate <-> Dimethylallyl diphosphate  (default)
   Genes: I6I73_10960

8. Dimethylallyltranstransferase, EC 2.5.1.1
   Dimethylallyl diphosphate + Isopentenyl diphosphate -> Geranyl diphosphate + Diphosphate  (default)
   Genes: I6I73_11570

9. Geranyltranstransferase, EC 2.5.1.10
   Geranyl diphosphate + Isopentenyl diphosphate -> Farnesyl diphosphate + Diphosphate  (default)
   Genes: I6I73_03100

10. Decaprenyl synthase, EC 2.5.1.91
   Farnesyl diphosphate + 7 Isopentenyl diphosphate -> All trans Decaprenyl diphosphate + 7 Diphosphate  (default)

11. Farnesyltranstransferase, EC 2.5.1.29
   Farnesyl diphosphate + Isopentenyl diphosphate -> Geranylgeranyl diphosphate + Diphosphate  (default)
   Genes: I6I73_11570

12. Octaprenyl pyrophosphate synthase, EC 2.5.1.90
   Farnesyl diphosphate + 5 Isopentenyl diphosphate + H+ -> All-trans-Octaprenyl diphosphate + 5 Diphosphate  (default)

Genes: I6I73_08325, I6I73_03375, I6I73_04590, I6I73_03465, I6I73_11570, I6I73_12200, I6I73_00540, I6I73_03100, I6I73_10960, I6I73_09595, I6I73_09590

Subsystem: Terpenoid backbone biosynthesis